CDKN2C
Type: protein
Organism: Homo sapiens
Identifier: P42773
Protein name: Cyclin-dependent kinase 4 inhibitor C

Curated causal relations that act on it:
- KLF1 (Krueppel-like factor 1) increases the expression of CDKN2C by transcriptional regulation.
  Evidence (PMID 17442339; Drosophila melanogaster, SCHNEIDER-2 cell): Thus, EKLF is a direct regulator of p18INK4c gene expression, and much of EKLF's role in driving erythroid cell differentiation may occur via p18INK4c.
- MEN1 (Menin) increases the expression of CDKN2C by transcriptional regulation (indirect).
  Evidence (PMID 15640349; Homo sapiens): Menin activates transcription by means of a mechanism involving recruitment of MLL to the p27Kip1 and p18Ink4c promoters and coding regions.
- DNMT3A (DNA (cytosine-5)-methyltransferase 3A) represses the expression of CDKN2C by transcriptional regulation (indirect).
  Evidence (PMID 26350239; Homo sapiens): Quantitative real-time PCR (qPCR) was used to investigate the effect of DNMT3A on p18INK4C expression, along with the other INK4 members, including p15INK4B, p16INK4A and p19INK4D. The results showed that the depletion of DNMT3A increased the transcriptional levels of the four members of the INK4 family